Main pathological and physiological mechanisms of pulmonary fibrosis
Novel inhalation therapy in pulmonary fibrosis: principles, applications and prospects. Meiling Zheng, et al. J Nanobiotechnology. 2024;22(NA). PMC10981316, F1

Main pathological and physiological mechanisms of pulmonary fibrosis. A The pathological process of occurrence and development of pulmonary fibrosis. B The associated pathological mechanisms of pulmonary fibrosis, such as oxidative stress, inflammatory response, DNA damage, and extracellular matrix deposition. i The TGF-β/SMAD signaling pathway involved in the progression of pulmonary fibrosis. ii The signaling pathways associated with oxidative stress in pulmonary fibrosis. This figure is created by BioRender and has confirmed publishing and licensing rights, with agreement number MQ256A249R

Automatic matches of the figure's words to Homo sapiens gene names (unchecked): NOTCH1, NOTCH2, NOTCH3, NOTCH4, TGFB1, TGFB2, TGFB3, SMAD1, SMAD4, SMAD5, SMAD6, SMAD7, SMAD9, SMAD2, SMAD3, SMN1, SOAT1, STAT1, STAT2, STAT3, STAT4, STAT6, STAT5A, STAT5B, ROCK1, ROCK2, RORC, ZNF143, IL1A, IL1B, TNF, IL6, THOP1, LINC00273, TOP1, TOP1MT, TOP3A, TOP3B, TOP2A, TOP2B, PDGFA, PDGFB, PDGFC, PDGFD, FGF1, FGF2, FGF3, FGF4, FGF5, FGF6, FGF7, FGF8, FGF9, FGF10, FGF11, FGF12, FGF13, FGF14, FGF16, FGF17, FGF18, FGF19, FGF20, FGF21, FGF22, FGF23, ITK, SLC22A3, ELK3, EPHB1, SLC6A2, MAL, MRTFA, TIRAP, GSTZ1
